# SpyM5s02 regulon

Organism: Streptococcus pyogenes str. Manfredo
Source: Abasy Atlas

Targets (2):
- SpyM51017, fibronectin/fibrinogen-binding protein
- SpyM51247, streptolysin S precursor
